L-leucine biosynthesis in Ralstonia nicotianae (strain ATCC BAA-1114 / GMI1000) (Ralstonia solanacearum)

Class: Amino-acid biosynthesis

Sub-pathway: L-leucine from 3-methyl-2-oxobutanoate
Step 1 of 4: 2-isopropylmalate synthase, gene leuA (RSp0322), UniProt Q8XSZ5, EC 2.3.3.13
  3-methyl-2-oxobutanoate + acetyl-CoA + H2O = (2S)-2-isopropylmalate + CoA + H(+) [RHEA:21524]
  Cofactors: Mg(2+)
  Location: Cytoplasm
  Evidence for the pathway: by sequence model
Step 1 of 4: 2-isopropylmalate synthase, gene leuA (RSc2072), UniProt Q8XXP1, EC 2.3.3.13
  3-methyl-2-oxobutanoate + acetyl-CoA + H2O = (2S)-2-isopropylmalate + CoA + H(+) [RHEA:21524]
  Cofactors: Mn(2+)
  Location: Cytoplasm
  Function: Catalyzes the condensation of the acetyl group of acetyl-CoA with 3-methyl-2-oxobutanoate (2-ketoisovalerate) to form 3-carboxy-3-hydroxy-4-methylpentanoate (2-isopropylmalate).
  Evidence for the pathway: by sequence model
Step 2 of 4: 3-isopropylmalate dehydratase large subunit, gene leuC (RSc1990), UniProt Q8XXX3, EC 4.2.1.33
  (2R,3S)-3-isopropylmalate = (2S)-2-isopropylmalate [RHEA:32287]
  Cofactors: [4Fe-4S] cluster
  Evidence for the pathway: by sequence model
Step 2 of 4: 3-isopropylmalate dehydratase small subunit, gene leuD (RSc1989), UniProt Q8XXX4, EC 4.2.1.33
  (2R,3S)-3-isopropylmalate = (2S)-2-isopropylmalate [RHEA:32287]
  Evidence for the pathway: by sequence model
Step 3 of 4: 3-isopropylmalate dehydrogenase, gene leuB (RSc1988), UniProt Q8XXX5, EC 1.1.1.85
  (2R,3S)-3-isopropylmalate + NAD(+) = 4-methyl-2-oxopentanoate + CO2 + NADH [RHEA:32271]
  Cofactors: Mg(2+), Mn(2+)
  Location: Cytoplasm
  Function: Catalyzes the oxidation of 3-carboxy-2-hydroxy-4-methylpentanoate (3-isopropylmalate) to 3-carboxy-4-methyl-2-oxopentanoate. The product decarboxylates to 4-methyl-2 oxopentanoate.
  Evidence for the pathway: by sequence model
